Reaction: 7-dehydrocholesterol [side 1] = 7-dehydrocholesterol [side 2]
Mass and charge balanced. Transport between compartments.
Compounds:
- 7-dehydrocholesterol (MNXM730454; chebi:17759), C27H44O, charge 0, SMILES CC(C)CCC[C@@H](C)[C@H]1CC[C@H]2C3=CC=C4C[C@@H](O)CC[C@]4(C)[C@H]3CC[C@]12C

The same reaction in each source database:
- BiGG: Cholesta-5,7-dien-3beta-ol [extracellular] = Cholesta-5,7-dien-3beta-ol [cytosol]
- BiGG: Cholesta-5,7-dien-3beta-ol [cytosol] = Cholesta-5,7-dien-3beta-ol [endoplasmic reticulum]
- BiGG: Cholesta-5,7-dien-3beta-ol [model boundary] = Cholesta-5,7-dien-3beta-ol [extracellular]
- Rhea: 7-dehydrocholesterol(in) = 7-dehydrocholesterol(out)
- ModelSEED: Provitamin D3 [inside] = Provitamin D3 [outside]
- VMH: cholesta-5,7-dien-3beta-ol [cytosol] => cholesta-5,7-dien-3beta-ol [extracellular]
- VMH: cholesta-5,7-dien-3beta-ol [endoplasmic reticulum] => cholesta-5,7-dien-3beta-ol [cytosol]

Names: Transport of Cholesta-5, 7-Dien-3Beta-Ol, Diffusion; Cholesterol precursor intracellular transport; Exchange of Cholesta-5, 7-Dien-3Beta-Ol; TR_met503_c_r

Source identifiers: BiGG 7DHCHSTEROLtd, BiGG 7DHCHSTEROLtr, BiGG EX_7dhchsterol_e, Rhea 62960, ModelSEED rxn32922, VMH 7DHCHSTEROLtd, VMH 7DHCHSTEROLtr
MetaNetX MNXR95108
